Organism: Bos taurus
Type: enzyme
General function: Transcription

## Associated metabolites
Guanosine

Protein: RpB2 (gene rpB2, UniProt B2WTN5, BMDBP02547)